Direct mitochondrial inhibition leads to Increase, Mitochondrial dysfunction
Key event relationship 3145, AOP-Wiki
Upstream event: Direct mitochondrial inhibition
Downstream event: Increase, Mitochondrial dysfunction

Part of:
- AOP from chemical insult to cell death (AOP 205)